# Temsirolimus
KEGG compound C15182
Also called: CCI 779; 42-[3-Hydroxy-2-(hydroxymethyl)-2-methylpropanoate]rapamycin

Properties:
  Formula: C56H87NO16
  Exact mass: 1029.6025
  Mol weight: 1030.28

Comment:
  Same as: D06068

Cross-references:
  CAS: 162635-04-3
  PubChem: 17396179
  ChEBI: 79699
  PDB-CCD: A4I[PDBj]
  NIKKAJI: J1.737.432J
